Possible Homo sapiens genes, matched automatically to the figure's text: PTEN, PDK1, TSC2, TSC1, EIF2A, RHEB, MTOR, ATF4, ATG12, BNIP3

Caption: Regulation of autophagy in response to stress. Autophagy is activated in response to multiple stresses during cancer progression, including nutrient deprivation, ER stress, hypoxia, glucose/energy depletion and other diverse stresses. ER stress stimulates autophagy through the PERK-eIF2α pathway, IRE1-JNK1 pathway and Ca2+ release. Growth factors, through AKT-dependent and ERK-dependent phosphorylation, suppress autophagy. Depletion of nutrients or energy (amino acids, glucose, energy or serum) induces autophagy by activating the AMPK pathway or promoting upregulate transcription of certain autophagy genes. Autophagy is also induced by hypoxia that signals via AMPK to inhibit mTOR activity or disrupt the Bcl-2-Beclin 1 interaction and activate Beclin 1. Conversely, autophagy is inhibited by increased growth factor signaling through the activation of the Class I group of PI3-kinases and Akt to promote mTOR activity. ER, endoplasmic reticulum; ERK, extracellular signal-regulated kinase; AMPK, AMP-responsive protein kinase; ATF4, activating transcription factor 4; mTOR, mammalian target of rapamycin; BNIP3, Bcl-2/adenovirus E1B 19 kDa-interacting protein; ATG, autophagy regulator.
Paper: Active autophagy in the tumor microenvironment: A novel mechanism for cancer metastasis. YINGHUA XU, et al. Oncol Lett. 2013 Feb;5(2):411-416. PMC3573143, Figure 2
Pathway figure: Regulation of autophagy in response to stress
